MNXR192908: reaction in the MetaNetX namespace

Reaction: precolibactin 16a + 2 H(+) + 4 H2O = unstable precolibactin intermediate
Mass and charge balanced.
Compounds:
- precolibactin 16a (MNXM1132181; metacycM:CPD-22721), C37H42N9O6S2, charge 1, SMILES C[C@H]1CCC(C2=C(CC(=O)NCC(=O)C3=CSC([C@@H]([NH3+])C(=O)C4=CSC(CNC(=O)CC5=C(C6=N[C@@H](C)CC6)C(=O)NC56CC6)=N4)=N3)C3(CC3)NC2=O)=N1
- H(+) (MNXM1; mnx:PROTON), H, charge 1, SMILES [H+]
- H2O (WATER; mnx:WATER), H2O, charge 0, SMILES [H]O[H]
- unstable precolibactin intermediate (MNXM1132196; metacycM:CPD-22758), C37H52N9O10S2, charge 3, SMILES C[C@H]([NH3+])CCC(=O)CC(=O)NC1(C(=O)CC(=O)NCC(=O)C2=CSC([C@@H]([NH3+])C(=O)C3=CSC(CNC(=O)CC(=O)C4(NC(=O)CC(=O)CC[C@H](C)[NH3+])CC4)=N3)=N2)CC1

The same reaction in each source database:
- MetaCyc RXN-21153: unstable precolibactin intermediate => precolibactin 16a + 4 H2O + 2 H+
